One subsystem of OptFlux repository model iCM925, a genome-scale metabolic model of an organism that the file does not name: 10 reactions and 25 genes.

1. 25DHGR
   e2maa + h + nadph ⇌ emhbut + nadp  (cytoplasm)
   Genes: Cbei_3512 or Cbei_3724

2. Transfer of acetyl-coa from the cytoplasm to the cell wall compartment
   4ohbut + accoa → 4hbcoa + ac  (cytoplasm)
   Genes: Cbei_2103

3. AMIDOT
   anNH + h2o → archdnt + etha  (cytoplasm)
   Genes: Cbei_2128

4. CHOACT
   accoa + chlamph ⇌ chlamph3ac + coa  (cytoplasm)
   Genes: Cbei_3515 or Cbei_3217 or Cbei_2295

5. DGCYC
   2 gtp ⇌ cdiGMP + 2 ppi  (cytoplasm)
   Genes: Cbei_1087 or Cbei_3314 or Cbei_3076 or Cbei_0654 or Cbei_2933 or Cbei_2900 or Cbei_4808 or Cbei_4701 or Cbei_4617 or Cbei_4238 or Cbei_4165 or Cbei_1769 or Cbei_3707

6. DIMBOA
   dimboagluc + h2o → dimboa + glc-D  (cytoplasm)
   Genes: Cbei_4566 or Cbei_1477 or Cbei_3814

7. LNMRNGLC
   h2o + lnmrn ⇌ accyhy + glc-D  (cytoplasm)
   Genes: Cbei_4566 or Cbei_1477 or Cbei_3814

8. LOTSTR
   h2o + lotstra ⇌ 2hdx2mbn + glc-D  (cytoplasm)
   Genes: Cbei_4566 or Cbei_1477 or Cbei_3814

9. DKH
   dkdi + h2o ⇌ dkh + 2 h  (cytoplasm)
   Genes: Cbei_4548

10. PSLP
   h2o + slp-L → pi + sl-L  (cytoplasm)
   Genes: Cbei_0040

Subsystem: Unassigned